One subsystem of iEcHS_1320, a genome-scale metabolic model of Escherichia coli HS: 228 reactions and 180 genes (part 2 of 2).

108. Uroporphyrinogen decarboxylase (uroporphyrinogen III), EC 4.1.1.37
   4 H+ + Uroporphyrinogen III → 4 CO2 + Coproporphyrinogen III  (cytosol)
   Genes: hemE [EcHS_A4231]

109. Coproporphyrinogen oxidase (O2 required), EC 1.3.3.3
   Coproporphyrinogen III + 2 H+ + O2 → 2 CO2 + 2 H2O + Protoporphyrinogen IX  (cytosol)
   Genes: hemF [EcHS_A2573]

110. Protoporphyrinogen oxidase (aerobic), EC 1.3.3.4
   1.5 O2 + Protoporphyrinogen IX → 3 H2O + Protoporphyrin  (cytosol)
   Genes: hemG [EcHS_A4073]

111. Protoporphyrinogen oxidase (anaerobic), EC 1.3.3.4
   3 Fumarate + Protoporphyrinogen IX → Protoporphyrin + 3 Succinate  (cytosol)
   Genes: hemG [EcHS_A4073]

112. Oxygen Independent coproporphyrinogen-III oxidase, EC 1.3.98.3, 1.3.99.22
   2 S-Adenosyl-L-methionine + Coproporphyrinogen III → 2 CO2 + 2 5'-Deoxyadenosine + 2 L-Methionine + Protoporphyrinogen IX  (cytosol)
   Genes: hemN [EcHS_A4092]

113. O-Phospho-4-hydroxy-L-threonine:2-oxoglutarate aminotransferase, EC 2.6.1.52
   L-Glutamate + 2-Oxo-3-hydroxy-4-phosphobutanoate ⇌ 2-Oxoglutarate + O-Phospho-4-hydroxy-L-threonine  (cytosol)
   Genes: serC [EcHS_A1013]

114. 2-succinyl-5-enolpyruvyl-6-hydroxy-3-cyclohexene-1-carboxylate synthase, EC 2.2.1.9
   2-Oxoglutarate + H+ + Isochorismate → 2-succinyl-5-enolpyruvyl-6-hydroxy-3-cyclohexene-1-carboxylate + CO2  (cytosol)
   Genes: menD [EcHS_A2410]

115. 2-succinyl-6-hydroxy-2,4-cyclohexadiene 1-carboxylate synthase, EC 4.2.99.20
   2-succinyl-5-enolpyruvyl-6-hydroxy-3-cyclohexene-1-carboxylate → 2-Succinyl-6-hydroxy-2,4-cyclohexadiene-1-carboxylate + Pyruvate  (cytosol)
   Genes: EcHS_A2409

116. O-succinylbenzoate-CoA synthase, EC 4.2.1.113
   2-Succinyl-6-hydroxy-2,4-cyclohexadiene-1-carboxylate → H2O + O-Succinylbenzoate  (cytosol)
   Genes: menC [EcHS_A2407]

117. O-succinylbenzoate-CoA ligase, EC 6.2.1.26
   ATP + CoA + O-Succinylbenzoate → AMP + Diphosphate + O-Succinylbenzoyl-CoA  (cytosol)
   Genes: menE [EcHS_A2406]

118. 1,4-dihydroxy-2-napthoyl-CoA synthase
   H+ + O-Succinylbenzoyl-CoA → 1,4-dihydroxy-2-napthoyl-CoA + H2O  (cytosol)
   Genes: menB [EcHS_A2408]

119. 1,4-dihydroxy-2-napthoyl-CoA thioesterase
   1,4-dihydroxy-2-napthoyl-CoA + H2O → CoA + 1,4-Dihydroxy-2-naphthoate + H+  (cytosol)
   Genes: ybgC [EcHS_A0789]

120. Naphthoate synthase, EC 4.1.3.36
   O-Succinylbenzoyl-CoA → CoA + 1,4-Dihydroxy-2-naphthoate  (cytosol)
   Genes: menB [EcHS_A2408]

121. 4-Hydroxy-L-threonine synthase, EC 4.2.3.1
   H2O + O-Phospho-4-hydroxy-L-threonine → 4-Hydroxy-L-threonine + Phosphate  (cytosol)
   Genes: thrC [EcHS_A0005]

122. 4-Hydroxy-L-threonine kinase, EC 2.7.1
   4-Hydroxy-L-threonine + ATP → ADP + H+ + O-Phospho-4-hydroxy-L-threonine  (cytosol)
   Genes: thrB [EcHS_A0004]

123. 4-amino-2-methyl-5-phosphomethylpyrimidine synthetase
   5-amino-1-(5-phospho-D-ribosyl)imidazole + H2O + NAD+ → 4-Amino-2-methyl-5-phosphomethylpyrimidine + 2 Formate + 3 H+ + NADH  (cytosol)
   Genes: thiC [EcHS_A4228]

124. Phosphomethylpyrimidine kinase, EC 2.7.4.7
   4-Amino-2-methyl-5-phosphomethylpyrimidine + ATP → 2-Methyl-4-amino-5-hydroxymethylpyrimidine diphosphate + ADP  (cytosol)
   Genes: thiD [EcHS_A2239]

125. 2-Methyl-4-amino-5-hydroxymethylpyrimidine diphosphatase
   2-Methyl-4-amino-5-hydroxymethylpyrimidine diphosphate + H2O → 4-Amino-2-methyl-5-phosphomethylpyrimidine + H+ + Phosphate  (cytosol)
   Genes: cof [EcHS_A0523] or EcHS_A1254

126. Aspartate 1-decarboxylase, EC 4.1.1.15, 4.1.1.11
   L-Aspartate + H+ → Beta-Alanine + CO2  (cytosol)
   Genes: panD [EcHS_A0135]

127. Pantothenate synthase, EC 6.3.2.1
   Beta-Alanine + ATP + (R)-Pantoate → AMP + H+ + (R)-Pantothenate + Diphosphate  (cytosol)
   Genes: panC [EcHS_A0137]

128. Pantothenate kinase, EC 2.7.1.33
   ATP + (R)-Pantothenate → D-4'-Phosphopantothenate + ADP + H+  (cytosol)
   Genes: coaA [EcHS_A4208]

129. Phosphopantothenate-cysteine ligase, EC 6.3.2.5
   D-4'-Phosphopantothenate + CTP + L-Cysteine → N-((R)-4-Phosphopantothenoyl)-L-cysteine + CMP + H+ + Diphosphate  (cytosol)
   Genes: coaBC [EcHS_A3848]

130. Phosphopantothenoylcysteine decarboxylase, EC 4.1.1.36
   N-((R)-4-Phosphopantothenoyl)-L-cysteine + H+ → CO2 + Pantetheine 4'-phosphate  (cytosol)
   Genes: coaBC [EcHS_A3848]

131. Pantetheine-phosphate adenylyltransferase, EC 2.7.7.3
   ATP + H+ + Pantetheine 4'-phosphate → Dephospho-CoA + Diphosphate  (cytosol)
   Genes: coaD [EcHS_A3843]

132. Dephospho-CoA kinase, EC 2.7.1.24
   ATP + Dephospho-CoA → ADP + CoA + H+  (cytosol)
   Genes: coaE [EcHS_A0108]

133. Triphosphoribosyl-dephospho-CoA synthase, EC 2.4.2.52
   ATP + Dephospho-CoA → 2'-(5''-triphosphoribosyl)-3'-dephospho-CoA + Adenine  (cytosol)
   Genes: citG [EcHS_A0664]

134. L-aspartate oxidase
   L-Aspartate + Ubiquinone-8 → H+ + Iminoaspartate + Ubiquinol-8  (cytosol)
   Genes: nadB [EcHS_A2730]

135. Quinolinate synthase, EC 2.5.1.72
   Dihydroxyacetone phosphate + Iminoaspartate → 2 H2O + Phosphate + Quinolinate  (cytosol)
   Genes: nadA [EcHS_A0804]

136. Nicotinate-nucleotide diphosphorylase (carboxylating), EC 2.4.2.19
   2 H+ + 5-Phospho-alpha-D-ribose 1-diphosphate + Quinolinate → CO2 + Nicotinate D-ribonucleotide + Diphosphate  (cytosol)
   Genes: nadC [EcHS_A0113]

137. Nicotinate-nucleotide dimethylbenzimidazole phosphoribosyltransferase, EC 2.4.2.21
   5,6-Dimethylbenzimidazole + Nicotinate D-ribonucleotide → N1-(5-Phospho-alpha-D-ribosyl)-5,6-dimethylbenzimidazole + H+ + Nicotinate  (cytosol)
   Genes: cobT [EcHS_A2114]

138. Alpha-ribazole 5-phosphate phosphatase, EC 3.1.3.73
   N1-(5-Phospho-alpha-D-ribosyl)-5,6-dimethylbenzimidazole + H2O → Phosphate + N1-(alpha-D-ribosyl)-5,6-dimethylbenzimidazole  (cytosol)
   Genes: cobC [EcHS_A0690]

139. Adenosylcobalamin 5'-phosphate synthase, EC 2.7.8.26
   Adenosine-GDP-cobinamide + N1-(alpha-D-ribosyl)-5,6-dimethylbenzimidazole → Adenosylcobalamin + GMP + H+  (cytosol)
   Genes: cobS [EcHS_A2115]

140. Cob(I)alamin adenosyltransferase, EC 2.5.1.17
   ATP + Cob(I)alamin + H+ ⇌ Adenosylcobalamin + Inorganic triphosphate  (cytosol)
   Genes: btuR [EcHS_A1379]

141. Cobinamide adenyltransferase, EC 2.5.1.17
   ATP + Cobinamide + H+ ⇌ Adenosyl cobinamide + Inorganic triphosphate  (cytosol)
   Genes: btuR [EcHS_A1379]

142. Adenosyl cobinamide kinase, EC 2.7.1.156
   Adenosyl cobinamide + ATP → Adenosyl cobinamide phosphate + ADP + H+  (cytosol)
   Genes: cobU [EcHS_A2116]

143. Adenosyl cobinamide phosphate guanyltransferase, EC 2.7.7.62
   Adenosyl cobinamide phosphate + GTP + H+ → Adenosine-GDP-cobinamide + Diphosphate  (cytosol)
   Genes: cobU [EcHS_A2116]

144. Adenosylcobalamin phosphate synthase
   N1-(5-Phospho-alpha-D-ribosyl)-5,6-dimethylbenzimidazole + Adenosine-GDP-cobinamide → Adenosylcobalamin-phosphate + GMP + H+  (cytosol)
   Genes: cobS [EcHS_A2115]

145. Adenosylcobalamin phosphate phosphatase
   Adenosylcobalamin-phosphate [cytosol] + H2O [periplasm] → Adenosylcobalamin [cytosol] + Phosphate [periplasm]
   Genes: cobC [EcHS_A0690]

146. Nicotinic acid mononucleotide pyrophosphorylase, EC 6.3.4.21
   ATP + H2O + Nicotinate + 5-Phospho-alpha-D-ribose 1-diphosphate → ADP + Nicotinate D-ribonucleotide + Phosphate + Diphosphate  (cytosol)
   Genes: pncB [EcHS_A1039]

147. L-aspartate oxidase
   L-Aspartate + Menaquinone 8 → H+ + Iminoaspartate + Menaquinol 8  (cytosol)
   Genes: nadB [EcHS_A2730]

148. L-aspartate oxidase, EC 1.5.99
   L-Aspartate + Fumarate → H+ + Iminoaspartate + Succinate  (cytosol)
   Genes: nadB [EcHS_A2730]

149. L-aspartate oxidase, EC 1.4.3.16
   L-Aspartate + O2 → Hydrogen peroxide + H+ + Iminoaspartate  (cytosol)
   Genes: nadB [EcHS_A2730]

150. Cyclic pyranopterin monophosphate synthase, EC 4.1.99.18
   GTP + H2O → Cyclic pyranopterin monophosphate + Diphosphate  (cytosol)
   Genes: moaA [EcHS_A0835] and moaC [EcHS_A0837]

151. Chorismate pyruvate lyase, EC 4.1.3.40
   Chorismate → 4-Hydroxybenzoate + Pyruvate  (cytosol)
   Genes: ubiC [EcHS_A4279]

152. 2,3-dihydroxybenzoylserine hydrolase
   2,3-dihydroxybenzoylserine + H2O → 2,3-Dihydroxybenzoate + L-Serine  (cytosol)

153. 2,3-dihydro-2,3-dihydroxybenzoate dehydrogenase, EC 1.3.1.28
   2,3-Dihydro-2,3-dihydroxybenzoate + NAD+ ⇌ 2,3-Dihydroxybenzoate + H+ + NADH  (cytosol)
   Genes: entA [EcHS_A0647]

154. 2,3-dihydroxybenzoate adenylate synthase, EC 2.7.7.58
   2,3-Dihydroxybenzoate + ATP + H+ → (2,3-Dihydroxybenzoyl)adenylate + Diphosphate  (cytosol)
   Genes: entE [EcHS_A0645]

155. Enterochelin synthase
   3 (2,3-Dihydroxybenzoyl)adenylate + 3 L-seryl-AMP → 6 AMP + Enterochelin + 9 H+  (cytosol)
   Genes: entD [EcHS_A0631]

156. (L-seryl)adenylate synthase
   ATP + H+ + L-Serine ⇌ Diphosphate + L-seryl-AMP  (cytosol)
   Genes: entF [EcHS_A0636]

157. 3,4-Dihydroxy-2-butanone-4-phosphate synthase, EC 4.1.99.12
   D-Ribulose 5-phosphate → 3,4-dihydroxy-2-butanone 4-phosphate + Formate + H+  (cytosol)
   Genes: ribB [EcHS_A3219]

158. Riboflavin synthase, EC 2.5.1.9, 2.5.1.78
   4-(1-D-Ribitylamino)-5-aminouracil + 3,4-dihydroxy-2-butanone 4-phosphate → 6,7-Dimethyl-8-(1-D-ribityl)lumazine + 2 H2O + Phosphate  (cytosol)
   Genes: ribE [EcHS_A1742]

159. Riboflavin synthase, EC 2.5.1.9
   2 6,7-Dimethyl-8-(1-D-ribityl)lumazine → 4-(1-D-Ribitylamino)-5-aminouracil + Riboflavin  (cytosol)
   Genes: ribH [EcHS_A0486]

160. Flavin reductase, EC 1.5.1.41, 1.5.1.30
   H+ + NADPH + Riboflavin → NADP+ + Reduced riboflavin  (cytosol)
   Genes: fre [EcHS_A4066] or (cysI [EcHS_A2903] and cysJ [EcHS_A2904])

161. Flavin reductase (NAD), EC 1.5.1.41, 1.5.1.36
   H+ + NADH + Riboflavin → NAD+ + Reduced riboflavin  (cytosol)
   Genes: fre [EcHS_A4066]

162. Riboflavin kinase, EC 2.7.1.26
   ATP + Riboflavin → ADP + FMN + H+  (cytosol)
   Genes: ribF [EcHS_A0027]

163. FMN adenylyltransferase, EC 2.7.7.2
   ATP + FMN + H+ → FAD + Diphosphate  (cytosol)
   Genes: ribF [EcHS_A0027]

164. FMN reductase, EC 1.5.1.41, 1.5.1.42, 1.5.1.36, 1.5.1.39, 1.5.1.-
   FMN + H+ + NADH → Reduced FMN + NAD+  (cytosol)
   Genes: EcHS_A1046 or fre [EcHS_A4066]

165. FMN reductase, EC 1.5.1.38, 1.5.1.39, 1.5.1.-
   FMN + H+ + NADPH → Reduced FMN + NADP+  (cytosol)
   Genes: fre [EcHS_A4066] or EcHS_A1046 or (cysI [EcHS_A2903] and cysJ [EcHS_A2904])

166. 1-Deoxy-D-xylulose kinase, EC 2.7.1
   ATP + 1-deoxy-D-xylulose → ADP + 1-deoxy-D-xylulose 5-phosphate + H+  (cytosol)
   Genes: xylB [EcHS_A3767]

167. Erythrose 4-phosphate dehydrogenase, EC 1.2.1.72
   D-Erythrose 4-phosphate + H2O + NAD+ ⇌ 4-Phospho-D-erythronate + 2 H+ + NADH  (cytosol)
   Genes: epd [EcHS_A3085] or gapA [EcHS_A1864]

168. Erythronate 4-phosphate (4per) dehydrogenase, EC 1.1.1.290
   4-Phospho-D-erythronate + NAD+ ⇌ H+ + NADH + 2-Oxo-3-hydroxy-4-phosphobutanoate  (cytosol)
   Genes: pdxB [EcHS_A2471]

169. FAD reductase, EC 1.5.1.37, 1.5.1.36, 1.5.1.45
   FAD + H+ + NADH → FADH2 + NAD+  (cytosol)
   Genes: fre [EcHS_A4066]

170. FAD reductase, EC 1.5.1.45, 1.5.1.30
   FAD + H+ + NADPH → FADH2 + NADP+  (cytosol)
   Genes: cysI [EcHS_A2903] and cysJ [EcHS_A2904]

171. GDP diphosphokinase, EC 2.7.6.5
   ATP + GDP → AMP + H+ + Guanosine 3',5'-bis(diphosphate)  (cytosol)
   Genes: relA [EcHS_A2928] or spoT [EcHS_A3861]

172. Guanosine-3',5'-bis(diphosphate) 3'-diphosphatase, EC 3.1.7.2
   H2O + Guanosine 3',5'-bis(diphosphate) → GDP + Diphosphate  (cytosol)
   Genes: spoT [EcHS_A3861]

173. Glutathione hydralase (periplasmic), EC 3.4.19.13
   Reduced glutathione + H2O → Cys Gly + L-Glutamate  (periplasm)
   Genes: ggt [EcHS_A3644]

174. GTP cyclohydrolase I, EC 3.5.4.16
   GTP + H2O → 2-Amino-4-hydroxy-6-(erythro-1,2,3-trihydroxypropyl)dihydropteridine triphosphate + Formate + H+  (cytosol)
   Genes: folE [EcHS_A2287]

175. Dihydroneopterin triphosphate 2'-epimerase, EC 5.1.99.
   2-Amino-4-hydroxy-6-(erythro-1,2,3-trihydroxypropyl)dihydropteridine triphosphate ⇌ Dihydromonapterin-triphosphate  (cytosol)
   Genes: folX [EcHS_A2453]

176. Dihydroneopterin triphosphate pyrophosphatase, EC 3.6.1.67
   2-Amino-4-hydroxy-6-(erythro-1,2,3-trihydroxypropyl)dihydropteridine triphosphate + H2O → Dihydroneopterin monophosphate + H+ + Diphosphate  (cytosol)
   Genes: mutT [EcHS_A0105] or nudB [EcHS_A1958]

177. Dihydroneopterin monophosphate dephosphorylase, EC 3.6.1.-
   Dihydroneopterin monophosphate + H2O → Dihydroneopterin + Phosphate  (cytosol)

178. Dihydroneopterin aldolase reversible, EC 4.1.2.25
   Dihydroneopterin ⇌ 6-hydroxymethyl dihydropterin + Glycolaldehyde  (cytosol)
   Genes: folB [EcHS_A3236]

179. 6-hydroxymethyl-dihydropterin pyrophosphokinase, EC 2.7.6.3
   6-hydroxymethyl dihydropterin + ATP → 6-hydroxymethyl-dihydropterin pyrophosphate + AMP + H+  (cytosol)
   Genes: folK [EcHS_A0145]

180. Dihydroneopterin epimerase
   Dihydroneopterin ⇌ Dihydromonapterin  (cytosol)
   Genes: folB [EcHS_A3236]

181. Dihydromonapterin reductase
   Dihydromonapterin + H+ + NADPH → NADP+ + Tetrahydromonapterin  (cytosol)
   Genes: EcHS_A1681

182. 6-carboxy-5,6,7,8-tetrahydropterin synthase, EC 4.1.2.50
   2-Amino-4-hydroxy-6-(erythro-1,2,3-trihydroxypropyl)dihydropteridine triphosphate + H2O → Acetaldehyde + 6-carboxy-5,6,7,8-tetrahydropterin + H+ + Inorganic triphosphate  (cytosol)
   Genes: queD [EcHS_A2905]

183. 7-deaza-7-carboxyguanine synthase, EC 4.3.99.3
   6-carboxy-5,6,7,8-tetrahydropterin + H+ → 7-deaza-7-carboxyguanine + Ammonium  (cytosol)

184. 7-cyano-7-carbaguanine synthase, EC 6.3.4.20
   ATP + 7-deaza-7-carboxyguanine + Ammonium → ADP + H2O + H+ + Phosphate + 7-cyano-7-carbaguanine  (cytosol)
   Genes: queC [EcHS_A0521]

185. 7-cyano-7-deazaguanine reductase, EC 1.7.1.13
   3 H+ + 2 NADPH + 7-cyano-7-carbaguanine → 2 NADP+ + 7-aminomethyl-7-deazaguanine  (cytosol)
   Genes: queF [EcHS_A2938]

186. GTP cyclohydrolase II (25drapp), EC 3.5.4.25
   GTP + 3 H2O → 2,5-Diamino-6-(ribosylamino)-4-(3H)-pyrimidinone 5'-phosphate + Formate + 2 H+ + Diphosphate  (cytosol)
   Genes: ribA [EcHS_A1388]

187. Diaminohydroxyphosphoribosylaminopryrimidine deaminase (25drapp), EC 3.5.4.26
   2,5-Diamino-6-(ribosylamino)-4-(3H)-pyrimidinone 5'-phosphate + H2O + H+ → 5-Amino-6-(5'-phosphoribosylamino)uracil + Ammonium  (cytosol)
   Genes: ribD [EcHS_A0485]

188. 5-amino-6-(5-phosphoribosylamino)uracil reductase, EC 1.1.1.193
   5-Amino-6-(5'-phosphoribosylamino)uracil + H+ + NADPH → 5-Amino-6-(5'-phosphoribitylamino)uracil + NADP+  (cytosol)
   Genes: ribD [EcHS_A0485]

189. Pyrimidine phosphatase, EC 3.1.3.104, 3.1.3.-
   5-Amino-6-(5'-phosphoribitylamino)uracil + H2O → 4-(1-D-Ribitylamino)-5-aminouracil + Phosphate  (cytosol)

190. Hydroxyethylthiazole kinase, EC 2.7.1.50
   4-Methyl-5-(2-hydroxyethyl)-thiazole + ATP → 4-Methyl-5-(2-phosphoethyl)-thiazole + ADP + H+  (cytosol)
   Genes: thiM [EcHS_A2240]

191. GTP diphosphokinase, EC 2.7.6.5
   ATP + GTP → AMP + Guanosine 3'-diphosphate 5'-triphosphate + H+  (cytosol)
   Genes: relA [EcHS_A2928]

192. Guanosine 3'-diphosphate 5'-triphosphate 3'-diphosphatase, EC 3.1.7.2
   Guanosine 3'-diphosphate 5'-triphosphate + H2O → GTP + Diphosphate  (cytosol)
   Genes: spoT [EcHS_A3861]

193. Guanosine-5'-triphosphate,3'-diphosphate diphosphatase, EC 3.6.1.40, 3.6.1.11
   Guanosine 3'-diphosphate 5'-triphosphate + H2O → H+ + Phosphate + Guanosine 3',5'-bis(diphosphate)  (cytosol)
   Genes: gppA [EcHS_A3995]

194. Hydroxymethylpyrimidine kinase (ATP), EC 2.7.1.49
   4-Amino-5-hydroxymethyl-2-methylpyrimidine + ATP → 4-Amino-2-methyl-5-phosphomethylpyrimidine + ADP + H+  (cytosol)
   Genes: thiD [EcHS_A2239] or pdxK [EcHS_A2553]

195. Isochorismate synthase, EC 5.4.4.2
   Chorismate ⇌ Isochorismate  (cytosol)
   Genes: menF [EcHS_A2411]

196. Isochorismatase, EC 3.3.2.1
   H2O + Isochorismate → 2,3-Dihydro-2,3-dihydroxybenzoate + Pyruvate  (cytosol)
   Genes: entB [EcHS_A0646]

197. Isochorismate synthase, EC 5.4.4.2
   Chorismate → Isochorismate  (cytosol)
   Genes: entC [EcHS_A0644]

198. Lipoate-ATP adenylate transferase, EC 6.3.1.20, 2.7.7.63
   ATP + Lipoate → Lipoyl-AMP + Diphosphate  (cytosol)
   Genes: lplA [EcHS_A4621]

199. Lipoyl-adenylate protein ligase
   Lipoyl-AMP → AMP + Lipoate (protein bound)  (cytosol)
   Genes: lplA [EcHS_A4621]

200. Lipoyl(octanoyl) transferase
   H+ + Octanoyl-ACP (n-C8:0ACP) → Acyl carrier protein + Octanoate (protein bound)  (cytosol)
   Genes: lipB [EcHS_A0682]

201. Malonyl-CoA methyltransferase
   S-Adenosyl-L-methionine + Malonyl CoA → S-Adenosyl-L-homocysteine + Malonyl-CoA methyl ester  (cytosol)
   Genes: bioC [EcHS_A0831]

202. 3-Oxo-glutaryl-[ACP] methyl ester synthase
   H+ + Malonyl-[acyl-carrier protein] + Malonyl-CoA methyl ester → CO2 + CoA + 3-Oxo-glutaryl-[acyl-carrier protein] methyl ester  (cytosol)
   Genes: fabH [EcHS_A1213]

203. 3-Oxo-glutaryl-[ACP] methyl ester reductase
   H+ + NADPH + 3-Oxo-glutaryl-[acyl-carrier protein] methyl ester → 3-Hydroxyglutaryl-[acyl-carrier protein] methyl ester + NADP+  (cytosol)
   Genes: fabG [EcHS_A1215]

204. 3-Oxo-glutaryl-[ACP] methyl ester dehydratase, EC 4.2.1.59
   3-Hydroxyglutaryl-[acyl-carrier protein] methyl ester → Enoylglutaryl-[acyl-carrier protein] methyl ester + H2O  (cytosol)
   Genes: fabZ [EcHS_A0182]

205. Enoylglutaryl-[ACP] methyl ester reductase, EC 1.3.1.10
   Enoylglutaryl-[acyl-carrier protein] methyl ester + H+ + NADPH → Glutaryl-[acyl-carrier protein] methyl ester + NADP+  (cytosol)
   Genes: fabI [EcHS_A1401]

206. 3-Oxo-pimeloyl-[ACP] methyl ester synthase
   Glutaryl-[acyl-carrier protein] methyl ester + H+ + Malonyl-[acyl-carrier protein] → Acyl carrier protein + CO2 + 3-Oxo-pimeloyl-[acyl-carrier protein] methyl ester  (cytosol)
   Genes: fabB [EcHS_A2474]

207. 3-Oxo-pimeloyl-[ACP] methyl ester reductase
   H+ + NADPH + 3-Oxo-pimeloyl-[acyl-carrier protein] methyl ester → 3-Hydroxypimeloyl-[acyl-carrier protein] methyl ester + NADP+  (cytosol)
   Genes: fabG [EcHS_A1215]

208. 3-Oxo-pimeloyl-[ACP] methyl ester dehydratase, EC 4.2.1.59
   3-Hydroxypimeloyl-[acyl-carrier protein] methyl ester → Enoylpimeloyl-[acyl-carrier protein] methyl ester + H2O  (cytosol)
   Genes: fabZ [EcHS_A0182]

209. Enoylpimeloyl-[ACP] methyl ester reductase, EC 1.3.1.10
   Enoylpimeloyl-[acyl-carrier protein] methyl ester + H+ + NADPH → NADP+ + Pimeloyl-[acyl-carrier protein] methyl ester  (cytosol)
   Genes: fabI [EcHS_A1401]

210. Pimeloyl-[ACP] methyl ester esterase, EC 3.1.1.85
   H2O + Pimeloyl-[acyl-carrier protein] methyl ester → Methanol + Pimeloyl-[acyl-carrier protein]  (cytosol)
   Genes: EcHS_A3609

211. NAD kinase, EC 2.7.1.23
   ATP + NAD+ → ADP + H+ + NADP+  (cytosol)
   Genes: ppnK [EcHS_A2773]

212. NAD nucleosidase, EC 3.5.1.-, 3.2.2.5, 3.2.2.6
   H2O + NAD+ → ADPribose + H+ + Nicotinamide  (cytosol)

213. Nicotinamidase, EC 3.5.1.19
   H2O + Nicotinamide → Nicotinate + Ammonium  (cytosol)
   Genes: pncA [EcHS_A1852]

214. NADP phosphatase, EC 3.1.3.2, 3.1.3.-, 3.1.3.1
   H2O + NADP+ → NAD+ + Phosphate  (cytosol)

215. NAD synthase (nh3), EC 6.3.5.1, 6.3.1.5
   ATP + Deamino-NAD+ + Ammonium → AMP + H+ + NAD+ + Diphosphate  (cytosol)
   Genes: nadE [EcHS_A1822]

216. 3-methyl-2-oxobutanoate hydroxymethyltransferase, EC 2.1.2.11
   3-Methyl-2-oxobutanoate + H2O + 5,10-Methylenetetrahydrofolate → 2-Dehydropantoate + 5,6,7,8-Tetrahydrofolate  (cytosol)
   Genes: panB [EcHS_A0138]

217. 2-dehydropantoate 2-reductase, EC 1.1.1.169
   2-Dehydropantoate + H+ + NADPH → NADP+ + (R)-Pantoate  (cytosol)
   Genes: panE [EcHS_A0497] or ilvC [EcHS_A3990]

218. NAD diphosphatase, EC 3.6.1.22, 3.6.1.9
   H2O + NAD+ → AMP + 2 H+ + NMN  (cytosol)
   Genes: nudC [EcHS_A4230] or ligA [EcHS_A2546]

219. Nicotinamide-nucleotide adenylyltransferase, EC 2.7.7.18, 2.7.7.1
   ATP + H+ + NMN → NAD+ + Diphosphate  (cytosol)
   Genes: nadR [EcHS_A4625] or nadD [EcHS_A0691]

220. Nicotinamide-nucleotide amidase, EC 3.5.1.42
   H2O + NMN → Ammonium + Nicotinate D-ribonucleotide  (cytosol)

221. NMN nucleosidase, EC 3.2.2.14
   H2O + NMN → H+ + Nicotinamide + Alpha-D-Ribose 5-phosphate  (cytosol)

222. Octanoate non-lipoylated apo domain ligase
   ATP + H+ + Octanoate (n-C8:0) → AMP + Octanoate (protein bound) + Diphosphate  (cytosol)
   Genes: lplA [EcHS_A4621]

223. Thiamine kinase, EC 2.7.1.89
   ATP + Thiamin → ADP + H+ + Thiamin monophosphate  (cytosol)
   Genes: thiK [EcHS_A1229]

224. Tyrosine lyase, EC 4.1.99.19
   S-Adenosyl-L-methionine + NADPH + L-Tyrosine → P-Cresol + 5'-Deoxyadenosine + Dehydroglycine + H+ + L-Methionine + NADP+  (cytosol)
   Genes: thiG [EcHS_A4224]

225. Ribosylnicotinamide kinase, EC 2.7.1.22
   ATP + N Ribosylnicotinamide → ADP + H+ + NMN  (cytosol)
   Genes: nadR [EcHS_A4625]

226. Biotin sulfoxide reductase
   D-biotin d-sulfoxide + H+ + NADH → Biotin + H2O + NAD+  (cytosol)
   Genes: bisC [EcHS_A3752]

227. Nmn hydrolysis, EC 3.1.3.5, 3.1.3.-
   H2O + NMN → Phosphate + N Ribosylnicotinamide  (extracellular space)
   Genes: queD [EcHS_A2905]

228. Biotin sulfoxide reductase, EC 1.-.-.-
   D-biotin d-sulfoxide + H+ + NADPH → Biotin + H2O + NADP+  (cytosol)
   Genes: bisC [EcHS_A3752]

Subsystem: Cofactor and Prosthetic Group Biosynthesis